Transcription factor: NFKB2 (nuclear factor kappa B subunit 2)
Species: Homo sapiens
Database: OmniPath curated transcription factor targets

Targets, with the resources that list them (8):
- CCL21 (C-C motif chemokine ligand 21): CollecTRI, DoRothEA, KEGG, TRRUST; PMID 20953353
- HEY1 (hes related family bHLH transcription factor with YRPW motif 1): KEGG
- CCND2 (cyclin D2): ARACNe-GTEx, CollecTRI, DoRothEA, ReMap, TRRUST; PMID 18504428
- SND1 (staphylococcal nuclease and tudor domain containing 1): CollecTRI, DoRothEA, ReMap, TRRUST; PMID 20363924
- CDK6 (cyclin dependent kinase 6): CollecTRI, DoRothEA, ReMap, TRRUST; PMID 18504428
- RABGAP1L (RAB GTPase activating protein 1 like): KEGG
- SELP (selectin P): CollecTRI, DoRothEA, ExTRI, RegNetwork, TRED, TRRUST; PMID 7559449
- HIF1A (hypoxia inducible factor 1 subunit alpha): CollecTRI, DoRothEA, TRRUST; PMID 19414801
